Pathway figure: Optimization of Mass Spectrometry Imaging for Drug Metabolism and Distribution Studies in the Zebrafish Larvae Model: A Case Study with the Opioid Antagonist Naloxone
Paper: Optimization of Mass Spectrometry Imaging for Drug Metabolism and Distribution Studies in the Zebrafish Larvae Model: A Case Study with the Opioid Antagonist Naloxone. Yu Mi Park, et al. Int J Mol Sci. 2023 Jun;24(12). PMC10298338, F2

Caption: The reconstructed metabolic pathway of naloxone based on the metabolites detected in the ZF larvae model
